# KCNE1 (potassium voltage-gated channel subfamily E regulatory subunit 1)

Organism: Homo sapiens
Source: PhosphoSitePlus regulatory sites

Modified sites with a known effect (1):
- S102 phosphorylation: VQARVLEsYRSCYVV | domain ISK_Channel | function: activity, induced; receptor internalization, induced; activity, inhibited | process: endocytosis, induced | note: induces voltage-gated current and hence activity of TMEM16A; downregulates IKs by stimulating KCNQ1-KCNE1 channel endocytosis | PMID 21699843; 29452158; 32833978; 33373586

Protein type: Channel, potassium; Membrane protein, integral
UniProt: P15382
